2-[(3S)-amino-3-carboxypropyl]-L-histidyl-[translation elongation factor 2] (cpd43295) in ModelSEED biochemistry

Formed in:
- S-Adenosyl-L-methionine + L-histidyl-[translation elongation factor 2] <=> H+ + 5-Methylthioadenosine + 2-[(3S)-amino-3-carboxypropyl]-L-histidyl-[translation elongation factor 2] (rxn50545)
Consumed in:
- 3 S-Adenosyl-L-methionine + 2-[(3S)-amino-3-carboxypropyl]-L-histidyl-[translation elongation factor 2] <=> 3 S-Adenosyl-homocysteine + 3 H+ + diphthine-[translation elongation factor 2] (rxn50503)
- S-Adenosyl-L-methionine + 2-[(3S)-amino-3-carboxypropyl]-L-histidyl-[translation elongation factor 2] <=> S-Adenosyl-homocysteine + H+ + 2-[(3S)-3-carboxy-3-(methylamino)propyl]-L-histidyl-[translation elongation factor 2] (rxn50504)
- 4 S-Adenosyl-L-methionine + 2-[(3S)-amino-3-carboxypropyl]-L-histidyl-[translation elongation factor 2] <=> 4 S-Adenosyl-homocysteine + 3 H+ + diphthine methyl ester-[translation elongation factor 2] (rxn51579)